MNXR166636: nitric-oxide reductase (cytochrome c)

Reaction: 2 Fe(II)-[cytochrome c] + 2 nitric oxide = 2 Fe(III)-[cytochrome c] + nitrous oxide + H2O
Not balanced or not checked.
Compounds:
- Fe(II)-[cytochrome c] (MNXM1090057; rheaG:10350)
- nitric oxide (MNXM1107902; chebi:16480), NO, charge 0, SMILES [N]=O
- Fe(III)-[cytochrome c] (MNXM1090881; rheaG:14399)
- nitrous oxide (MNXM738430; chebi:17045), N2O, charge 0, SMILES N#[N+][O-]
- H2O (WATER; mnx:WATER), H2O, charge 0, SMILES [H]O[H]
EC numbers: 1.7.2.5 (nitric-oxide reductase (cytochrome c))

The same reaction in each source database:
- Rhea 30211: nitrous oxide + 2 Fe(III)-[cytochrome c] + H2O = 2 nitric oxide + 2 Fe(II)-[cytochrome c] + 2 H(+)
